Recon 2: Sphingolipid metabolism
Organism: Homo sapiens
83 reactions and 50 genes.

1. Lactosylceramide 4-alpha-galactosyltransferase, EC 2.4.1.228
   galactosyl glucosyl ceramide + UDP-D-galactose(2-) → H+ + trihexosyl ceramide + UDP  (cytosol)
   Genes: A4GALT
   Evidence: PMID 10748143
   Note: EC: 2.4.1.228 NJ

2. Arylsulfatase A, EC 3.1.6.8
   H2O + sulfatide galactocerebroside → H+ + D-galactosyl-N-acylsphingosine + sulfate  (lysosome)
   Genes: ARSA
   Evidence: PMID 2562955

3. Galactocerebrosidase, EC 3.2.1.46
   H2O + D-galactosyl-N-acylsphingosine → N-acylsphingosine + D-Galactose  (lysosome)
   Genes: GALC
   Evidence: PMID 7601472

4. N-acylsphingosine amidohydrolase, EC 3.5.1.23
   H2O + N-acylsphingosine → R total + sphingosine(1+)  (lysosome)
   Genes: (ASAH1) or (ASAH1)
   Evidence: PMID 8955159

5. UDP-GlcNAc:betaGal beta-1,3-N-acetylglucosaminyltransferase 3, Golgi apparatus
   UDP-D-galactose(2-) + D-glucosyl-N-acylsphingosine → galactosyl glucosyl ceramide + H+ + UDP  (Golgi apparatus)
   Genes: B3GNT3

6. Lactosylceramide 4-alpha-galactosyltransferase, EC 2.4.1.228
   galactosyl glucosyl ceramide + UDP-D-galactose(2-) → H+ + trihexosyl ceramide + UDP  (Golgi apparatus)
   Genes: A4GALT
   Evidence: PMID 10747952, 10748143
   Note: EC: 2.4.1.228 NJ

7. Beta-1,3-galactosyltransferase 3, EC 2.4.1.79
   trihexosyl ceramide + UDP-N-acetyl-D-galactosamine(2-) → H+ + UDP + globoside  (Golgi apparatus)
   Genes: (B3GALNT1) or (B3GALNT1) or (B3GALNT1) or (B3GALNT1)

8. Beta-1,3-galactosyltransferase 5
   UDP-D-galactose(2-) + globoside → H+ + UDP + galactosylgloboside  (Golgi apparatus)
   Genes: (B3GALT5) or (B3GALT5) or (B3GALT5) or (B3GALT5) or (B3GALT5)

9. UDP-GlcNAc:betaGal beta-1,3-N-acetylglucosaminyltransferase 3, Golgi apparatus
   UDP-N-acetyl-alpha-D-glucosamine(2-) + galactosylgloboside → H+ + UDP + GlcNAc-Gal globoside  (Golgi apparatus)
   Genes: B3GNT3

10. UDP-GlcNAc:betaGal beta-1,3-N-acetylglucosaminyltransferase 3, Golgi apparatus
   UDP-D-galactose(2-) + GlcNAc-Gal globoside → H+ + UDP + Gal-GlcNAc-Gal globoside  (Golgi apparatus)
   Genes: B3GNT3

11. Galactoside 2-alpha-L-fucosyltransferase 1, EC 2.4.1.69
   galactosylgloboside + GDP-L-fucose(2-) → H+ + GDP + fucosyl galactosylgloboside  (Golgi apparatus)
   Genes: FUT1

12. Beta-galactoside alpha-2,3-sialyltransferase, Golgi apparatus, EC 2.4.99.4
   galactosylgloboside + CMP-N-acetyl-beta-neuraminate(2-) → H+ + CMP + sialyl galactosylgloboside  (Golgi apparatus)
   Genes: ST3GAL2
   Evidence: PMID 9266697

13. Alpha-N-acetylgalactosaminide alpha-2,6-sialyltransferase 2, EC 2.4.99.7
   CMP-N-acetyl-beta-neuraminate(2-) + sialyl galactosylgloboside → H+ + sialyl (1,3) sialyl (2,6) galactosylgloboside + CMP  (Golgi apparatus)
   Genes: ST6GALNAC2

14. Alpha-N-acetylgalactosaminide alpha-2,6-sialyltransferase 2, EC 2.4.99.7
   CMP-N-acetyl-beta-neuraminate(2-) + sialyl galactosylgloboside → H+ + sialyl (2,3) sialyl (2,6) galactosylgloboside + CMP  (Golgi apparatus)
   Genes: ST6GALNAC2

15. Beta-galactoside alpha-2,3-sialyltransferase, EC 2.4.99.8
   CMP-N-acetyl-beta-neuraminate(2-) + sialyl galactosylgloboside → H+ + disialyl galactosylgloboside + CMP  (Golgi apparatus)
   Genes: ST8SIA1
   Evidence: PMID 9199191

16. UDP-GlcNAc:betaGal beta-1,3-N-acetylglucosaminyltransferase 3, Golgi apparatus
   N-acetyl-D-galactosamine + globoside → beta GalNAc globoside + H2O  (Golgi apparatus)
   Genes: B3GNT3

17. globoside alpha-1,3-N-acetylgalactosaminyltransferase 1, EC 2.4.1.88
   UDP-N-acetyl-D-galactosamine(2-) + globoside → H+ + UDP + alpha GalNAc globoside  (Golgi apparatus)
   Genes: GBGT1
   Evidence: PMID 10506200

18. UDP-GlcNAc:betaGal beta-1,3-N-acetylglucosaminyltransferase 3, Golgi apparatus
   UDP-D-galactose(2-) + trihexosyl ceramide → H+ + UDP + Gal-Gal-Gal-Glc-Cer  (Golgi apparatus)
   Genes: B3GNT3

19. UDP-GlcNAc:betaGal beta-1,3-N-acetylglucosaminyltransferase 3, Golgi apparatus
   UDP-D-galactose(2-) + Gal-Gal-Gal-Glc-Cer → H+ + UDP + Gal-Gal-Gal-Gal-Glc-Cer  (Golgi apparatus)
   Genes: B3GNT3

20. UDP-GlcNAc:betaGal beta-1,3-N-acetylglucosaminyltransferase 3, Golgi apparatus
   UDP-D-galactose(2-) + Gal-Gal-Gal-Gal-Glc-Cer → H+ + UDP + Gal-Gal-Gal-Gal-Gal-Glc-Cer  (Golgi apparatus)
   Genes: B3GNT3

21. Beta-1,4 N-acetylgalactosaminyltransferase, EC 2.4.1.92
   galactosyl glucosyl ceramide + UDP-N-acetyl-D-galactosamine(2-) → H+ + UDP + GA2  (Golgi apparatus)
   Genes: B4GALNT1
   Evidence: PMID 1601877, 8702839

22. Beta-1,3-galactosyltransferase 4, EC 2.4.1.62
   UDP-D-galactose(2-) + GA2 → H+ + UDP + gibberellin A1(1-)  (Golgi apparatus)
   Genes: B3GALT4

23. CMP-N-acetylneuraminate-beta-galactosamide-alpha-2,3-sialyltransferase, Golgi apparatus
   gibberellin A1(1-) + CMP-N-acetyl-beta-neuraminate(2-) → H+ + CMP + GM1b  (Golgi apparatus)
   Genes: ST3GAL2
   Evidence: PMID 9266697

24. Alpha-N-acetylgalactosaminide alpha-2,6-sialyltransferase 3
   CMP-N-acetyl-beta-neuraminate(2-) + GM1b → H+ + CMP + N-acetylneuraminosyl-D-galactosyl-N-acetyl-D-galactosaminyl-(N-acetylneuraminosyl)-D-galactosyl-D-glucosylceramide dianion  (Golgi apparatus)
   Genes: (ST6GALNAC3) or (ST6GALNAC6) or (ST6GALNAC5)

25. Alpha-N-acetylgalactosaminide alpha-2,6-sialyltransferase 2, EC 2.4.99.7
   CMP-N-acetyl-beta-neuraminate(2-) + N-acetylneuraminosyl-D-galactosyl-N-acetyl-D-galactosaminyl-(N-acetylneuraminosyl)-D-galactosyl-D-glucosylceramide dianion → H+ + CMP + GT1aalpha  (Golgi apparatus)
   Genes: ST6GALNAC2

26. Alpha-N-acetylgalactosaminide alpha-2,6-sialyltransferase 2, EC 2.4.99.7
   CMP-N-acetyl-beta-neuraminate(2-) + GT1aalpha → H+ + CMP + GQ1balpha  (Golgi apparatus)
   Genes: ST6GALNAC2

27. Beta-galactoside alpha-2,3-sialyltransferase, EC 2.4.99.8
   CMP-N-acetyl-beta-neuraminate(2-) + N-acetylneuraminosyl-D-galactosyl-N-acetyl-D-galactosaminyl-(N-acetylneuraminosyl)-D-galactosyl-D-glucosylceramide dianion → H+ + CMP + GT1a  (Golgi apparatus)
   Genes: ST8SIA5
   Evidence: PMID 9199191

28. Beta-galactoside alpha-2,3-sialyltransferase, EC 2.4.99.8
   CMP-N-acetyl-beta-neuraminate(2-) + GM1b → H+ + CMP + GD1c  (Golgi apparatus)
   Genes: ST8SIA5
   Evidence: PMID 9199191

29. Alpha-N-acetylgalactosaminide alpha-2,6-sialyltransferase 2, EC 2.4.99.7
   GA2 + CMP-N-acetyl-beta-neuraminate(2-) → H+ + GM2alpha + CMP  (Golgi apparatus)
   Genes: ST6GALNAC2

30. UDP-GlcNAc:betaGal beta-1,3-N-acetylglucosaminyltransferase 3, Golgi apparatus
   UDP-D-galactose(2-) + GM2alpha → H+ + UDP + GM1alpha  (Golgi apparatus)
   Genes: B3GNT3

31. Alpha-N-acetylgalactosaminide alpha-2,6-sialyltransferase 2, EC 2.4.99.7
   GM1alpha + CMP-N-acetyl-beta-neuraminate(2-) → H+ + CMP + GD1beta  (Golgi apparatus)
   Genes: ST6GALNAC2

32. Lactosylceramide alpha-2,3-sialyltransferase, Golgi apparatus, EC 2.4.99.9
   galactosyl glucosyl ceramide + CMP-N-acetyl-beta-neuraminate(2-) → H+ + CMP + alpha-N-acetylneuraminosyl-(2->3)-beta-D-galactosyl-(1->4)-beta-D-glucosylceramide(1-)  (Golgi apparatus)
   Genes: ST3GAL5
   Evidence: PMID 9822625

33. Beta-1,4 N-acetylgalactosaminyltransferase, EC 2.4.1.92
   UDP-N-acetyl-D-galactosamine(2-) + alpha-N-acetylneuraminosyl-(2->3)-beta-D-galactosyl-(1->4)-beta-D-glucosylceramide(1-) → H+ + UDP + N-acetyl-beta-D-galactosaminyl-(1->4)-[alpha-N-acetylneuraminosyl-(2->3)]-beta-D-galactosyl-beta-D-glucosyl-(1<->1)-ceramide anion  (Golgi apparatus)
   Genes: B4GALNT1
   Evidence: PMID 1601877

34. Beta-1,3-galactosyltransferase 4, EC 2.4.1.62
   UDP-D-galactose(2-) + N-acetyl-beta-D-galactosaminyl-(1->4)-[alpha-N-acetylneuraminosyl-(2->3)]-beta-D-galactosyl-beta-D-glucosyl-(1<->1)-ceramide anion → H+ + UDP + ganglioside GM1  (Golgi apparatus)
   Genes: B3GALT4

35. CMP-N-acetylneuraminate-beta-galactosamide-alpha-2,3-sialyltransferase, Golgi apparatus
   ganglioside GM1 + CMP-N-acetyl-beta-neuraminate(2-) → H+ + CMP + N-acetylneuraminosyl-D-galactosyl-N-acetyl-D-galactosaminyl-(N-acetylneuraminosyl)-D-galactosyl-D-glucosylceramide dianion  (Golgi apparatus)
   Genes: ST3GAL2
   Evidence: PMID 9266697

36. Beta-galactoside alpha-2,3-sialyltransferase, EC 2.4.99.8
   CMP-N-acetyl-beta-neuraminate(2-) + alpha-N-acetylneuraminosyl-(2->3)-beta-D-galactosyl-(1->4)-beta-D-glucosylceramide(1-) → H+ + CMP + GD3  (Golgi apparatus)
   Genes: ST8SIA1
   Evidence: PMID 9199191

37. Beta-1,4 N-acetylgalactosaminyltransferase, EC 2.4.1.92
   UDP-N-acetyl-D-galactosamine(2-) + GD3 → H+ + UDP + GD2  (Golgi apparatus)
   Genes: B4GALNT1
   Evidence: PMID 1601877

38. Beta-1,3-galactosyltransferase 4, EC 2.4.1.62
   UDP-D-galactose(2-) + GD2 → H+ + UDP + GD1b  (Golgi apparatus)
   Genes: B3GALT4

39. CMP-N-acetylneuraminate-beta-galactosamide-alpha-2,3-sialyltransferase, Golgi apparatus, EC 2.4.99.4
   GD1b + CMP-N-acetyl-beta-neuraminate(2-) → H+ + CMP + GT1b  (Golgi apparatus)
   Genes: ST3GAL2
   Evidence: PMID 9266697

40. sialytransferase 7 ((alpha-N-acetylneuraminyl 2,3-betagalactosyl-1,3)-N-acetyl galactosaminide alpha-2,6-sialytransferase) F
   CMP-N-acetyl-beta-neuraminate(2-) + GT1b → H+ + CMP + GQ1balpha  (Golgi apparatus)
   Genes: ST6GALNAC6

41. Beta-galactoside alpha-2,3-sialyltransferase, EC 2.4.99.8
   CMP-N-acetyl-beta-neuraminate(2-) + GT1b → H+ + CMP + GQ1b  (Golgi apparatus)
   Genes: ST8SIA5
   Evidence: PMID 9199191

42. Ganglioside O-acetylation
   Acetyl-CoA + GD3 → CoA + 9-O-Acetylated GD3  (Golgi apparatus)
   Genes: SLC33A1
   Note: for humans - seq predicted SLC transporters have been found to have O-acetylation activity on gangliosides NJ

43. Beta-galactoside alpha-2,3-sialyltransferase, EC 2.4.99.8
   CMP-N-acetyl-beta-neuraminate(2-) + GD3 → H+ + CMP + GT3  (Golgi apparatus)
   Genes: ST8SIA5
   Evidence: PMID 9199191

44. Beta-1,4 N-acetylgalactosaminyltransferase, EC 2.4.1.92
   UDP-N-acetyl-D-galactosamine(2-) + GT3 → H+ + UDP + GT2  (Golgi apparatus)
   Genes: B4GALNT1
   Evidence: PMID 1601877

45. Beta-1,3-galactosyltransferase 4, EC 2.4.1.62
   UDP-D-galactose(2-) + GT2 → H+ + UDP + GT1c  (Golgi apparatus)
   Genes: B3GALT4

46. Alpha-N-acetylgalactosaminide alpha-2,6-sialyltransferase 2, EC 2.4.99.7
   GT1c + CMP-N-acetyl-beta-neuraminate(2-) → H+ + CMP + GQ1c  (Golgi apparatus)
   Genes: ST6GALNAC2

47. Alpha-N-acetylgalactosaminide alpha-2,6-sialyltransferase 2, EC 2.4.99.7
   CMP-N-acetyl-beta-neuraminate(2-) + GQ1c → H+ + CMP + GP1c  (Golgi apparatus)
   Genes: ST6GALNAC2

48. Beta-galactoside alpha-2,3-sialyltransferase, EC 2.4.99.8
   CMP-N-acetyl-beta-neuraminate(2-) + GQ1c → H+ + CMP + GP1c alpha  (Golgi apparatus)
   Genes: ST8SIA5
   Evidence: PMID 9199191

49. Ganglioside O-acetylation
   Acetyl-CoA + GT3 → CoA + 9-O-Acetylated GT3  (Golgi apparatus)
   Genes: SLC33A1
   Note: for humans - seq predicted SLC transporters have been found to have O-acetylation activity on gangliosides NJ

50. Galactosylceramide sulfotransferase, EC 2.8.2.11
   D-galactosyl-N-acylsphingosine + (2R,3S,4R,5R)-5-(6-amino-9H-purin-9-yl)-4-hydroxy-2-({[(sulfonatooxy)phosphinato]oxy}methyl)oxolan-3-yl phosphate → H+ + adenosine 3',5'-bismonophosphate(4-) + sulfatide galactocerebroside  (Golgi apparatus)
   Genes: GAL3ST1
   Evidence: PMID 9030544

51. Galactosylceramide sulfotransferase, EC 2.8.2.11
   Digalactosylceramide + (2R,3S,4R,5R)-5-(6-amino-9H-purin-9-yl)-4-hydroxy-2-({[(sulfonatooxy)phosphinato]oxy}methyl)oxolan-3-yl phosphate → H+ + Digalactosylceramidesulfate + adenosine 3',5'-bismonophosphate(4-)  (Golgi apparatus)
   Genes: GAL3ST1
   Evidence: PMID 9030544

52. Ganglioside O-acetylation
   Acetyl-CoA + GD3 → CoA + 9-O-Acetylated GD3  (cytosol)
   Genes: SLC33A1
   Note: for humans - seq predicted SLC transporters have been found to have O-acetylation activity on gangliosides NJ

53. Ganglioside O-acetylation
   Acetyl-CoA + GT3 → CoA + 9-O-Acetylated GT3  (cytosol)
   Genes: SLC33A1
   Note: for humans - seq predicted SLC transporters have been found to have O-acetylation activity on gangliosides NJ

54. Glucosylceramidase, EC 3.2.1.45
   H2O + D-glucosyl-N-acylsphingosine → D-glucose + N-acylsphingosine  (cytosol)
   Genes: (GBA1) or (GBA1) or (GBA1) or (GBA1) or (GBA1)
   Evidence: PMID 15982918

55. Ceramide kinase, EC 2.7.1.138
   ATP + N-acylsphingosine → ADP + H+ + ceramide 1-phosphate(2-)  (cytosol)
   Genes: (CERK) or (CERK)
   Evidence: PMID 11956206

56. Sphingomyelin synthase (homo sapiens)
   Phosphatidylcholine + N-acylsphingosine → diglyceride + sphingomyelin betaine  (cytosol)
   Genes: SGMS1
   Evidence: PMID 14685263

57. sphingomyelin deacylase
   H2O + sphingomyelin betaine → R total + sphingosylphosphorylcholine  (cytosol)
   Evidence: PMID 12069827
   Note: limited details on mechanism, localization, etc. See PMID: 12069827 NJ

58. sphingomyelinase
   H2O + sphingosylphosphorylcholine → H+ + choline phosphate(1-) + sphingosine(1+)  (cytosol)
   Genes: SMPD2
   Evidence: PMID 12069827, 9972865
   Note: reaction details not determined - elucidated from PMID: 9972865, 12069827 NJ

59. S-Adenosyl-L-methionine:phosphodimethylethanolamine N-methyltransferase Glycerophospholipid metabolism EC:2.1.1.103
   S-Adenosyl-L-methionine + Phosphodimethylethanolamine ⇌ S-Adenosyl-L-homocysteine + choline phosphate(1-)  (cytosol)
   Evidence: PMID 2403362

60. S-Adenosyl-L-methionine:methylethanolamine phosphate N-methyltransferase Glycerophospholipid metabolism EC:2.1.1.103
   S-Adenosyl-L-methionine + N-methylethanolaminium phosphate(1-) ⇌ 2 H+ + S-Adenosyl-L-homocysteine + Phosphodimethylethanolamine  (cytosol)
   Evidence: PMID 2403362

61. sphingosine kinase 2, EC 2.7.1.91
   ATP + sphingosine(1+) → ADP + H+ + sphingosine 1-phosphate(1-)  (cytosol)
   Genes: (SPHK2) or (SPHK1)
   Evidence: PMID 10751414

62. sphinganine-1-phosphate palmitaldehyde-lyase Sphingolipid metabolism EC:4.1.2.27
   sphingosine 1-phosphate(1-) → O-phosphonatoethanaminium(1-) + Hexadecenal  (cytosol)
   Genes: SGPL1
   Evidence: PMID 11018465, 2061324, 5432798 Closed in the default model.

63. hexadecanal:NADP+ delta2-oxidoreductase EC:1.3.1.27
   H+ + NADPH + Hexadecenal → NADP+ + hexadecanal  (cytosol) Closed in the default model.

64. galactosidase, alpha, EC 3.2.1.22
   H2O + Digalactosylceramide → D-galactosyl-N-acylsphingosine + D-Galactose  (lysosome)
   Genes: GLA
   Evidence: PMID 11775551, 11828341, 15003450, 2836863

65. Beta-galactosidase, EC 3.2.1.23
   H2O + galactosyl glucosyl ceramide → D-Galactose + D-glucosyl-N-acylsphingosine  (lysosome)
   Genes: (CTSA) and (GLB1) and (GALNS) and (NEU1) or (CTSA) and (GLB1)
   Evidence: PMID 11550799, 1755850, 1794986, 1953646, 2111707, 3143362, 39554, 7213753, 7575473, 8985184, 9020182, 9054950

66. Glucosylceramidase, EC 3.2.1.45
   H2O + D-glucosyl-N-acylsphingosine → N-acylsphingosine + D-glucose  (lysosome)
   Genes: (GBA1) or (GBA1) or (GBA1) or (GBA1) or (GBA1)
   Evidence: PMID 11933202, 12667141

67. N-acetylgalactosaminidase, beta-
   H+ + beta GalNAc globoside + UDP → globoside + UDP-N-acetyl-D-galactosamine(2-)  (lysosome)
   Note: Beta-galactosidase B - no evidence to support this actually happens yet; added by analogy with alpha-galactosidase B (NAGAIy) NJ

68. N-acetylgalactosaminidase, alpha-, EC 3.2.1.49
   H+ + alpha GalNAc globoside + UDP → globoside + UDP-N-acetyl-D-galactosamine(2-)  (lysosome)
   Genes: NAGA
   Evidence: PMID 2174888, 2551294
   Note: Alpha-galactosidase B NJ

69. sphingoid base-phosphate phosphatase (sphinganine 1-phosphatase), endoplasmic reticulum, EC 3.1.3, 3.1.3.-, 3.1.3.4
   H2O + (2S,3R)-2-azaniumyl-3-hydroxyoctadecyl phosphate → phosphate + sphinganine(1+)  (endoplasmic reticulum)
   Genes: SGPP1
   Evidence: PMID 12815058

70. sphingoid base-phosphate phosphatase (sphinganine 1-phosphatase), endoplasmic reticulum, EC 3.1.3.4
   H2O + sphingosine 1-phosphate(1-) → phosphate + sphingosine(1+)  (endoplasmic reticulum)
   Genes: SGPP1
   Evidence: PMID 12815058

71. serine C-palmitoyltransferase, EC 2.3.1.50
   H+ + L-serine + Palmitoyl-CoA (n-C16:0CoA) → CO2 + (2S)-1-hydroxy-3-oxooctadecan-2-aminium + CoA  (cytosol)
   Genes: SPTLC1 and SPTLC2 and SPTLC3

72. 3-Dehydrosphinganine reductase, EC 1.1.1.102
   H+ + NADPH + (2S)-1-hydroxy-3-oxooctadecan-2-aminium → NADP+ + sphinganine(1+)  (cytosol)
   Genes: KDSR

73. dihydrosphingosine N-acyltransferase
   sphinganine(1+) + R total Coenzyme A → H+ + CoA + dihydroceramide  (cytosol)
   Note: CoA transfer not explicitly in rxn (accounted for in Rtotal rxn -> ARTF) NJ

74. dihydroceramide desaturase
   NADP+ + dihydroceramide → H+ + NADPH + N-acylsphingosine  (cytosol)
   Genes: (DEGS1) or (DEGS1) or (DEGS2)
   Evidence: PMID 9188692

75. dihydroceramide desaturase
   dihydroceramide + FAD → N-acylsphingosine + FADH2  (cytosol)
   Genes: (DEGS1) or (DEGS1) or (DEGS2)
   Evidence: PMID 9188692

76. RE2675
   O2 + H+ + NADH + dihydroceramide → 2 H2O + NAD+ + N-acylsphingosine  (cytosol)
   Evidence: PMID 10722759, 10880336, 11937514, 8449895

77. sphingolipid long chain base kinase (sphinganine), EC 2.7.1.91
   ATP + sphinganine(1+) → ADP + H+ + (2S,3R)-2-azaniumyl-3-hydroxyoctadecyl phosphate  (cytosol)
   Genes: (SPHK2) or (SPHK1)
   Evidence: PMID 10751414

78. 3-sn-phosphatidate phosphohydrolase Sphingolipid metabolism EC:3.1.3.4
   H2O + (2S,3R)-2-azaniumyl-3-hydroxyoctadecyl phosphate → phosphate + sphinganine(1+)  (cytosol)
   Genes: PLPP1 or SGPP1 or PLPP2 or PLPP3 or SGPP2
   Evidence: PMID 7575445

79. Sphingosine-1-phosphate lyase 1, EC 4.1.2.27
   (2S,3R)-2-azaniumyl-3-hydroxyoctadecyl phosphate → O-phosphonatoethanaminium(1-) + hexadecanal  (endoplasmic reticulum)
   Genes: SGPL1
   Evidence: PMID 11018465, 14570870

80. Sphingosine-1-phosphate lyase, EC 4.1.2.27
   H2O + sphingosine 1-phosphate(1-) → H+ + O-phosphonatoethanaminium(1-) + Hexadecanoate (n-C16:0)  (endoplasmic reticulum)
   Genes: SGPL1
   Evidence: PMID 11018465, 14570870
   Note: SGPL1 gene as per GeneCards states that hexadecanal is produced - the only way to do this and to maintain charge balance would be to have H2 gas as substrate - remarkably implausible. Due to lack of information to indicate otherwise, added water to breakdown components into ethamp and palmitate NJ

81. sphingomyelin phosphodiesterase 3, neutral membrane (neutral sphingomyelinase II)
   H2O + sphingomyelin betaine → H+ + N-acylsphingosine + choline phosphate(1-)  (Golgi apparatus)
   Genes: (SMPD3) or (SMPD3) or (ENPP7) or (SMPD4)

82. sphingomyelin phosphodiesterase 3, neutral membrane (neutral sphingomyelinase II)
   H2O + sphingomyelin betaine → H+ + N-acylsphingosine + choline phosphate(1-)  (lysosome)
   Genes: (SMPD3) or (SMPD3) or (SMPD1)
   Evidence: PMID 10823942

83. Ceramide glucosyltransferase, EC 2.4.1.80
   N-acylsphingosine + UDPglucose → H+ + D-glucosyl-N-acylsphingosine + UDP  (endoplasmic reticulum)
   Genes: UGCG
   Evidence: PMID 8643456

Genes: KDSR, A4GALT, ARSA, ASAH1, B3GALNT1, B3GALT4, B3GALT5, B3GNT3, CERK, DEGS1, DEGS2, FUT1, GAL3ST1, GALC, B4GALNT1, SLC33A1, GBA1, GBGT1, GLA, CTSA, GLB1, GALNS, NEU1, NAGA, SGPP1, SPTLC1, SPTLC2, SPTLC3, SGPL1, ST3GAL2, ST3GAL5, SPHK2, SPHK1, SMPD3, ENPP7, SMPD4, SMPD1, SMPD2, SGMS1, ST6GALNAC2, ST6GALNAC3, ST6GALNAC6, ST6GALNAC5, ST8SIA1, ST8SIA5, UGCG, PLPP1, PLPP2, PLPP3, SGPP2